EC 2.7.1.153: phosphatidylinositol-4,5-bisphosphate 3-kinase (BRENDA) (part 4 of 5)
Reaction: ATP + 1-phosphatidyl-1D-myo-inositol 4,5-bisphosphate = ADP + 1-phosphatidyl-1D-myo-inositol 3,4,5-trisphosphate

Arancibia, S.; Beni­tez, D.; Nunez, L.; Jewell, C.; Langjahr, P.; Candia, E.; Zapata-Torres, G.; Cidlowski, J.; Gonzalez, M.; Hermoso, M. Phosphatidylinositol 3-kinase interacts with the glucocorticoid receptor upon TLR2 activation (2011), J. Cell. Mol. Med., 15, 339-349.
Organisms: Homo sapiens
Function: physiological function (phosphatidylinositol 3-kinase is critical for the TLR2 downstream effects of glucocorticoids. Cells expressing a phosphatidylinositol 3-kinase p85 subunit deletion mutant and exposed to Pam3-Cys-Ser-Lys4 in the presence or absence of dexamethasone, show enhanced tumour necrosis factor TNFalpha expression while AP-1 and NF-kappaB transcriptional activity are repressed. Phosphatidylinositol 3-kinase physically interacts with the glucocorticoid receptor through two putative phosphatidylinositol 3-kinase recruitment consensus YxxM binding motifs in the glucocorticoid receptor. The phosphatidylinositol 3-kinase-glucocorticoid receptor interaction may contribute to the effects of glucocorticoids on the TLR2 pro-inflammatory signalling cascade)

Chen, Z.; Venkatesan, A.M.; Dehnhardt, C.M.; Ayral-Kaloustian, S.; Brooijmans, N.; Mallon, R.; Feldberg, L.; Hollander, I.; Lucas, J.; Yu, K.; Kong, F.; Mansour, T.S. Synthesis and SAR of novel 4-morpholinopyrrolopyrimidine derivatives as potent phosphatidylinositol 3-kinase inhibitors (2010), J. Med. Chem., 53, 3169-3182.
Organisms: Homo sapiens
Protein: PIK3CA (P42336) (catalytic subunit alpha isoform)
Inhibitors (-): 1-[4-[(4-methylpiperazin-1-yl)carbonyl]phenyl]-3-[4-[4-morpholin-4-yl-7-(2,2,2-trifluoroethyl)-7H-pyrrolo[2,3-d ]pyrimidin-2-yl]phenyl]urea (dual catalytic subunit alpha isoform/mTOR kinase inhibitor, demonstrates inhibition of tumor cell growth in vitro and in vivo and causes suppression of the pathway specific biomarkers in the human MDA-361 cell line); N-[2-(dimethylamino)ethyl]-N-methyl-4-[([4-[4-morpholin-4-yl-7-(2,2,2-trifluoroethyl)-7H-pyrrolo[2,3-d ]pyrimidin-2-yl]phenyl]carbamoyl)amino]benzamide (dual catalytic subunit alpha isoform/mTOR kinase inhibitor, demonstrates inhibition of tumor cell growth in vitro and in vivo and causes suppression of the pathway specific biomarkers in the human MDA-361 cell line. Good in vivo efficacy in the MDA361 human breast tumor xenograft model); [3-[4-morpholin-4-yl-7-(pyrrolidin-1-ylmethyl)-5H-pyrrolo-[3,2-d ]pyrimidin-2-yl]phenyl]methanol (selective for catalytic subunit alpha isoform)
IC50: 0.0000009 mM for N-[2-(dimethylamino)ethyl]-N-methyl-4-[([4-[4-morpholin-4-yl-7-(2,2,2-trifluoroethyl)-7H-pyrrolo[2,3-d ]pyrimidin-2-yl]phenyl]carbamoyl)amino]benzamide (pH not specified in the publication, temperature not specified in the publication); 0.0000024 mM for 1-[4-[(4-methylpiperazin-1-yl)carbonyl]phenyl]-3-[4-[4-morpholin-4-yl-7-(2,2,2-trifluoroethyl)-7H-pyrrolo[2,3-d ]pyrimidin-2-yl]phenyl]urea (pH not specified in the publication, temperature not specified in the publication); 0.000021 mM for [3-[4-morpholin-4-yl-7-(pyrrolidin-1-ylmethyl)-5H-pyrrolo-[3,2-d ]pyrimidin-2-yl]phenyl]methanol (pH not specified in the publication, temperature not specified in the publication)

Rewcastle, G.W.; Gamage, S.A.; Flanagan, J.U.; Frederick, R.; Denny, W.A.; Baguley, B.C.; Kestell, P.; Singh, R.; Kendall, J.D.; Marshall, E.S.; Lill, C.L.; Lee, W.J.; Kolekar, S.; Buchanan, C.M.; Jamieson, S.M.; Shepherd, P.R. Synthesis and biological evaluation of novel analogues of the pan class I phosphatidylinositol 3-kinase (PI3K) inhibitor 2-(difluoromethyl)-1-[4,6-di(4-morpholinyl)-1,3,5-triazin-2-yl]-1H-benzimidazole (ZSTK474) (2011), J. Med. Chem., 54, 7105-7126.
Organisms: Homo sapiens
Protein: PIK3CG (P48736) (catalytic subunit gamma isoform)
Inhibitors (-): 2-(difluoromethyl)-1-[4,6-di-(4-morpholinyl)-1,3,5-triazin-2-yl]-1H-benzimidazole (lead compound for structure-activity study); 6-amino-2-(difluoromethyl)-1-[4,6-di(4-morpholinyl)-1,3,5-triazin-2-yl]-4-methoxy-1H-benzimidazole (inhibitory against all three class Ia PI 3-kinase enzymes, i.e. p110alpha, p110beta, and p110delta, and also displays significant potency against two mutant forms of the p110alpha isoform, H1047R and E545K. In an in vivo U87MG human glioblastoma tumor xenograftmodel in Rag1-/- mice, and at a dose of 50mg/kg given by intraperitoneal injection it dramatically reduces cancer growth by 81% compared to untreated controls)
IC50: 0.00000022 mM for 6-amino-2-(difluoromethyl)-1-[4,6-di(4-morpholinyl)-1,3,5-triazin-2-yl]-4-methoxy-1H-benzimidazole (isoform p110alpha, pH not specified in the publication, temperature not specified in the publication); 0.00000038 mM for 6-amino-2-(difluoromethyl)-1-[4,6-di(4-morpholinyl)-1,3,5-triazin-2-yl]-4-methoxy-1H-benzimidazole (isoform p110delta, pH not specified in the publication, temperature not specified in the publication); 0.0000014 mM for 6-amino-2-(difluoromethyl)-1-[4,6-di(4-morpholinyl)-1,3,5-triazin-2-yl]-4-methoxy-1H-benzimidazole (isoform p110beta, pH not specified in the publication, temperature not specified in the publication)
Crystal structure: structure activity relationship study of inhibitor 2-(difluoromethyl)-1-[4,6-di-(4-morpholinyl)-1,3,5-triazin-2-yl]-1H-benzimidazole, i.e. ZSTK474, with catalytic subunit gamma isoform, PDB entry 2CHX

Smith, A.L.; DAngelo, N.D.; Bo, Y.Y.; Booker, S.K.; Cee, V.J.; Herberich, B.; Hong, F.T.; Jackson, C.L.; Lanman, B.A.; Liu, L.; Nishimura, N.; Pettus, L.H.; Reed, A.B.; Tadesse, S. et al. Structure-based design of a novel series of potent, selective inhibitors of the class I phosphatidylinositol 3-kinases (2012), J. Med. Chem., 55, 5188-5219.
Organisms: Homo sapiens
Protein: PIK3CA (P42336), PIK3CG (P48736) (PIK3CA (P42336): catalytic subunit alpha isoform; PIK3CG (P48736): catalytic subunit gamma isoform)
Inhibitors (-): 4-(2-((6-methoxypyridin-3-yl)amino)-5-((4-(methylsulfonyl)piperazin-1-yl)methyl)pyridin-3-yl)-6-methyl-1,3,5-triazin-2-amine (not inhibitory to serine/threonine kinase mTOR; not inhibitory to serine/threonine kinase mTOR); 4-[2-[(6-methoxypyridin-3-yl)amino]-5-phenylpyridin-3-yl]-6-methyl-1,3,5-triazin-2-amine (not inhibitory to serine/threonine kinase mTOR; not inhibitory to serine/threonine kinase mTOR); 4-[5-(3,6-dihydro-2H-pyran-4-yl)-2-[(6-methoxypyridin-3-yl)amino]pyridin-3-yl]-6-methyl-1,3,5-triazin-2-amine (not inhibitory to serine/threonine kinase mTOR; not inhibitory to serine/threonine kinase mTOR); [(4-[2-[(3-hydroxyphenyl)amino]-1H-benzimidazol-1-yl]-1,3,5-triazin-2-yl)amino]acetonitrile (lead compound for structure-based design of inhibitors, dual inhibitor of phosphatidylinositol 3-kinase and serine/threonine kinase mTOR; lead compound for structure-based design of inhibitors, dual inhibitor of phosphatidylinositol 3-kinase and serine/threonine kinase mTOR)
IC50: 0.000001 mM for 4-[2-[(6-methoxypyridin-3-yl)amino]-5-phenylpyridin-3-yl]-6-methyl-1,3,5-triazin-2-amine (isoform delta, pH not specified in the publication, temperature not specified in the publication); 0.000002 mM for 4-[2-[(6-methoxypyridin-3-yl)amino]-5-phenylpyridin-3-yl]-6-methyl-1,3,5-triazin-2-amine (isoform beta, pH not specified in the publication, temperature not specified in the publication); 0.000002 mM for 4-[5-(3,6-dihydro-2H-pyran-4-yl)-2-[(6-methoxypyridin-3-yl)amino]pyridin-3-yl]-6-methyl-1,3,5-triazin-2-amine (isoform delta, pH not specified in the publication, temperature not specified in the publication); 0.000002 mM for 4-(2-((6-methoxypyridin-3-yl)amino)-5-((4-(methylsulfonyl)piperazin-1-yl)methyl)pyridin-3-yl)-6-methyl-1,3,5-triazin-2-amine (isoform delta, pH not specified in the publication, temperature not specified in the publication); 0.000002 mM for 4-[5-(3,6-dihydro-2H-pyran-4-yl)-2-[(6-methoxypyridin-3-yl)amino]pyridin-3-yl]-6-methyl-1,3,5-triazin-2-amine (isoform gamma, pH not specified in the publication, temperature not specified in the publication); 0.000003 mM for 4-[2-[(6-methoxypyridin-3-yl)amino]-5-phenylpyridin-3-yl]-6-methyl-1,3,5-triazin-2-amine (isoform alpha, pH not specified in the publication, temperature not specified in the publication); 0.000003 mM for 4-[5-(3,6-dihydro-2H-pyran-4-yl)-2-[(6-methoxypyridin-3-yl)amino]pyridin-3-yl]-6-methyl-1,3,5-triazin-2-amine (isoform beta, pH not specified in the publication, temperature not specified in the publication); 0.000004 mM for 4-(2-((6-methoxypyridin-3-yl)amino)-5-((4-(methylsulfonyl)piperazin-1-yl)methyl)pyridin-3-yl)-6-methyl-1,3,5-triazin-2-amine (isoform gamma, pH not specified in the publication, temperature not specified in the publication); 0.000005 mM for 4-[5-(3,6-dihydro-2H-pyran-4-yl)-2-[(6-methoxypyridin-3-yl)amino]pyridin-3-yl]-6-methyl-1,3,5-triazin-2-amine (isoform alpha, pH not specified in the publication, temperature not specified in the publication); 0.000005 mM for 4-(2-((6-methoxypyridin-3-yl)amino)-5-((4-(methylsulfonyl)piperazin-1-yl)methyl)pyridin-3-yl)-6-methyl-1,3,5-triazin-2-amine (isoform beta, pH not specified in the publication, temperature not specified in the publication); 0.000007 mM for 4-[2-[(6-methoxypyridin-3-yl)amino]-5-phenylpyridin-3-yl]-6-methyl-1,3,5-triazin-2-amine (isoform gamma, pH not specified in the publication, temperature not specified in the publication); 0.000009 mM for 4-(2-((6-methoxypyridin-3-yl)amino)-5-((4-(methylsulfonyl)piperazin-1-yl)methyl)pyridin-3-yl)-6-methyl-1,3,5-triazin-2-amine (isoform alpha, pH not specified in the publication, temperature not specified in the publication); 0.000052 mM for [(4-[2-[(3-hydroxyphenyl)amino]-1H-benzimidazol-1-yl]-1,3,5-triazin-2-yl)amino]acetonitrile (isoform delta, pH not specified in the publication, temperature not specified in the publication); 0.00012 mM for [(4-[2-[(3-hydroxyphenyl)amino]-1H-benzimidazol-1-yl]-1,3,5-triazin-2-yl)amino]acetonitrile (isoform gamma, pH not specified in the publication, temperature not specified in the publication); 0.00019 mM for [(4-[2-[(3-hydroxyphenyl)amino]-1H-benzimidazol-1-yl]-1,3,5-triazin-2-yl)amino]acetonitrile (isoform beta, pH not specified in the publication, temperature not specified in the publication); 0.00035 mM for [(4-[2-[(3-hydroxyphenyl)amino]-1H-benzimidazol-1-yl]-1,3,5-triazin-2-yl)amino]acetonitrile (isoform alpha, pH not specified in the publication, temperature not specified in the publication)
Crystal structure: cocrystal strucutre of inhibitor 4-(2-((6-methoxypyridin-3-yl)amino)-5-((4-(methylsulfonyl)piperazin-1-yl)methyl)pyridin-3-yl)-6-methyl-1,3,5-triazin-2-amine bound to catalytic subunit gamma isoform. Compound binds with two hydrogen bonds from the aminotriazine ring to the hinge, with the triazine methyl substituent oriented toward the Tyr867 side chain, and with the 4-methoxypyridine substituent projected into the affinity pocket. The methoxypyridine nitrogen atom makes a hydrogen bond to an ordered water molecule sitting between Tyr867 and Asp841, and the piperazine sulfonamide extended into the ribose pocket

Moir, L.M.; Trian, T.; Ge, Q.; Shepherd, P.R.; Burgess, J.K.; Oliver, B.G.; Black, J.L. Phosphatidylinositol 3-kinase isoform-specific effects in airway mesenchymal cell function (2011), J. Pharmacol. Exp. Ther., 337, 557-566.
Organisms: Homo sapiens
Inhibitors (-): 2-[(6-amino-9H-purin-9-yl)methyl]-5-methyl-3-(2-methylphenyl)-4(3H)-quinazolinone (i.e. IC87114, selectively inhibits isoform p110delta); 7-methyl-2-(4-morpholinyl)-9-[1-(phenylamino)ethyl]-4H-pyrido[1,2-a]pyrimidin-4-one (i.e. TGX221, selectively inhibits isoform p110beta. Compound decreases secretion of vascular endothelial growth factor and interleukin-6 in nonasthmatic airway smooth muscle cells and lung fibroblasts); N-[(E)-(6-bromoimidazo[1,2-a]pyridin-3-yl)methylidene]-N,2-dimethyl-5-nitrobenzenesulfonohydrazide (i.e.PIK75, selectively inhibits isoform p110alpha. In cells stimulated with transforming growth factor-beta and/or 10% fetal bovine serum, compound attenuates transforming growth factor-induced fibronectin deposition in all cell types tested and decreases secretion of vascular endothelial growth factor and interleukin-6 in nonasthmatic airway smooth muscle cells and lung fibroblasts. Compound decreases cell survival in transforming growth factor-stimulated asthmatic, but not nonasthmatic, airway smooth muscle cells)

Kong, D.; Zhang, Y.; Yamori, T.; Duan, H.; Jin, M. Inhibitory activity of flavonoids against class I phosphatidylinositol 3-kinase isoforms (2011), Molecules, 16, 5159-5167.
Organisms: Homo sapiens
Inhibitors (-): Baicalin (10 microM, 35.5% inhibition of isoform PI3Kalpha); luteolin (1 microM, 75.8% inhibition of isoform PI3Kalpha); inhibitory activity of eighteen flavonoids and deduction of their structure-activity relationships. The number of hydroxyl groups in the A and B rings might promote the activity, while loss of C2-C3 double bond might reduce the activity. The results indicate that the flavonoids seem to exhibit more potent activity on PI3Kalpha and delta isoforms compared with that on PI3Kbeta and gamma isoforms; myricetin (1 microM, almost complete inhibition of isoform PI3Kalpha); quercetagetin (1 microM, almost complete inhibition of isoform PI3Kalpha); quercetin (1 microM, 54.1% inhibition of isoform PI3Kalpha)
Source tissue: commercial preparation (recombinant isoforms PI3Kalpha, beta, delta and gamma)

Vantler, M.; Jesus, J.; Leppaenen, O.; Scherner, M.; Berghausen, E.M.; Mustafov, L.; Chen, X.; Kramer, T.; Zierden, M.; Gerhardt, M.; Ten Freyhaus, H.; Blaschke, F.; Sterner-Kock, A.; Baldus, S.; Zhao, J.J.; Rosenkranz, S. Class IA phosphatidylinositol 3-kinase isoform p110alpha mediates vascular remodeling (2015), Arterioscler. Thromb. Vasc. Biol., 35, 1434-1444.
Organisms: Homo sapiens, Mus musculus, Rattus norvegicus
Protein: PIK3CD (O00329), PIK3CA (P42336), PIK3CB (P42338) (PIK3CD (O00329): catalytic subunit p110delta; isozyme PI3Kdelta; PIK3CA (P42336): catalytic subunit p110alpha; isozyme PI3Kalpha; PIK3CB (P42338): catalytic subunit p110beta; isozyme PI3Kbeta) [Homo sapiens]; Pik3cd (O35904), Pik3ca (P42337) (Pik3cd (O35904): catalytic subunit p110delta; isozyme PI3Kdelta; Pik3ca (P42337): catalytic subunit p110alpha; isozyme PI3Kalpha) [Mus musculus]; Pik3ca (A0A0G2K344), Pik3cb (Q9Z1L0) (isozyme PI3Kdelta; Pik3ca (A0A0G2K344): catalytic subunit p110alpha; isozyme PI3Kalpha; Pik3cb (Q9Z1L0): catalytic subunit p110beta; isozyme PI3Kbeta) [Rattus norvegicus]
Natural substrates and products: ATP + 1-phosphatidyl-1D-myo-inositol 4,5-bisphosphate -> ADP + 1-phosphatidyl-1D-myo-inositol 3,4,5-trisphosphate [Rattus norvegicus, Homo sapiens, Mus musculus]
Cofactors: ATP [Rattus norvegicus, Homo sapiens, Mus musculus]
Metals and ions: Mg2+ (required) [Rattus norvegicus, Homo sapiens, Mus musculus]
Inhibitors (-): IC-87114 (p110delta-specific small molecule inhibitor) [Homo sapiens, Rattus norvegicus]; PIK-75 (p110alpha-specific small molecule inhibitor) [Homo sapiens, Rattus norvegicus]; PIK-75 (p110alpha-specific small molecule inhibitor; p110alpha-specific small molecule inhibitor) [Mus musculus]; TGX-221 (p110beta-specific small molecule inhibitor) [Homo sapiens, Rattus norvegicus]
Function: malfunction (p110delta deficiency did not affect vascular remodeling in vivo) [Rattus norvegicus, Mus musculus]; physiological function (class Ia phosphatidylinositol 3-kinase isoform p110alpha is crucial for receptor tyrosine kinases signaling, thus affecting proliferation, migration, and survival of smooth muscle cells, Receptor tyrosine kinasesĀinduced phosphatidylinositol 3'-kinase signaling via the p110alpha isoform plays a central role for vascular remodeling) [Mus musculus, Homo sapiens, Rattus norvegicus]; physiological function (class Ia phosphatidylinositol 3-kinase isoform p110beta is disensible for receptor tyrosine kinases signaling, not affecting proliferation, migration, and survival of smooth muscle cells) [Homo sapiens, Rattus norvegicus]; physiological function (class Ia phosphatidylinositol 3-kinase isoform p110delta is disensible for receptor tyrosine kinases signaling, p110delta exerts noncatalytic functions in smooth muscle cell proliferation, but had no effect on migration) [Rattus norvegicus, Homo sapiens, Mus musculus]
Source tissue: aortic smooth muscle cell [Rattus norvegicus]; coronary artery smooth muscle cell [Homo sapiens]; expression and platelet-derived growth factor beta receptor (betaPDGFR) binding of p110 isoforms in smooth muscle cells (SMCs), overview [Rattus norvegicus, Homo sapiens, Mus musculus]
Variants: generation of a mouse model of smooth muscle cellĀspecific p110alpha deficiency. Targeted deletion of p110alpha in sm-p110alpha-/- mice blunts growth factorĀinduced cellular responses and abolishes neointima formation after balloon injury of the carotid artery in mice. p110 Subunit knockdown via specific siRNA application [Mus musculus]; generation of a mouse model of smooth muscle cellĀspecific p110delta deficiency. Targeted deletion of p110delta doe not affect vascular remodeling in vivo. p110 Subunit knockdown via specific siRNA application [Mus musculus]; p110 subunit knockdown via specific siRNA application [Rattus norvegicus, Homo sapiens]
Subunits: heterodimer (1 * 110000, subunit p110, + 1 * 85000, subunit p85, class IA PI3K isoforms are heterodimers consisting of a catalytic subunit (p110alpha) and a smaller regulatory subunit (p85)) [Mus musculus, Homo sapiens, Rattus norvegicus]; heterodimer (1 * 110000, subunit p110, + 1 * 85000, subunit p85, class IA PI3K isoforms are heterodimers consisting of a catalytic subunit (p110beta) and a smaller regulatory subunit (p85)) [Homo sapiens, Rattus norvegicus]; heterodimer (1 * 110000, subunit p110, + 1 * 85000, subunit p85, class IA PI3K isoforms are heterodimers consisting of a catalytic subunit (p110delta) and a smaller regulatory subunit (p85)) [Rattus norvegicus, Homo sapiens, Mus musculus]
Molecular weight: 85000 Da [Rattus norvegicus, Homo sapiens, Mus musculus]; 110000 Da [Rattus norvegicus, Homo sapiens, Mus musculus]
Names used: p110alpha (catalytic subunit) [Mus musculus, Homo sapiens, Rattus norvegicus]; p110beta (catalytic subunit) [Homo sapiens, Rattus norvegicus]; p110delta (catalytic subunit) [Rattus norvegicus, Homo sapiens, Mus musculus]; phosphatidyl-inositol-3-kinase [Rattus norvegicus, Homo sapiens, Mus musculus]; phosphatidylinositol 3'-kinase [Rattus norvegicus, Homo sapiens, Mus musculus]; PI3Kalpha [Mus musculus, Homo sapiens, Rattus norvegicus]; PI3Kbeta [Homo sapiens, Rattus norvegicus]; PI3Kdelta [Rattus norvegicus, Homo sapiens, Mus musculus]

Dickson, J.; Lee, W.; Shepherd, P.; Buchanan, C. Enzyme activity effects of N-terminal His-tag attached to catalytic sub-unit of phosphoinositide-3-kinase (2013), Biosci. Rep., 33, 857-863.
Organisms: Homo sapiens
Protein: PIK3R1 (P27986), PIK3CA (P42336), PIK3CB (P42338), PIK3CD (O00329) (PIK3R1 (P27986), PIK3CA (P42336): class Ia enzyme, subunits alpha and beta; class Ia enzyme; PIK3CB (P42338), PIK3CD (O00329): class Ib enzyme, subunits alpha and beta; class Ib enzyme)
Natural substrates and products: ATP + 1-phosphatidyl-1D-myo-inositol 4,5-bisphosphate -> ADP + 1-phosphatidyl-1D-myo-inositol 3,4,5-trisphosphate
Cofactors: ATP
Metals and ions: Mg2+ (required)
KM: Michaelis-Menten kinetics
Function: evolution (class 1 phosphoinositide 3-kinases are heterodimers consisting of an 85 kDa regulatory/adapter subunit (p85) coupled to a 110 kDa catalytic subunit (p110) with both subunits possessing several isoforms. The class I enzymes are further subdivided into two subclasses: class Ia and class Ib. The class 1a phosphoinositol 3-kinases (p110alpha, p110beta and p110delta) signal downstream of tyrosine kinases, while the single class Ib phosphoinositol 3-kinase (p110gamma) operates downstream of heterotrimeric GPCRs (G-protein-coupled receptors)); N-terminal tags on the catalytic (p110) subunit of phosphoinositol 3-kinase increase cell signalling and oncogenic transformation, the increase in cell signalling and oncogenic-like transformation in response to p110 NTT is not mediated via an increase in the lipid kinase activity of the enzyme, but may be mediated by increased p110 autophosphorylation and/or other intracellular protein/protein interactions. Tagged recombinant protein is suitable for use in in vitro lipid kinase screens to identify phosphoinositol 3-kinase inhibitors, while in vivo (including intracellular) experiments and investigations into the protein kinase activity should be conducted with untagged constructs
Variants: E545K (site-directed mutagenesis of p110alpha, an oncogenic mutant enzyme form); H1047R (site-directed mutagenesis of p110alpha, an oncogenic mutant enzyme form); N-terminal tags on the catalytic (p110) subunit of phosphoinositol 3-kinase increase cell signalling and oncogenic transformation
Subunits: heterodimer (1* 85000, alpha-subunit, + 1 * 110000, beta-subunit); the heterodimers consisting of an 85 kDa regulatory/adapter subunit (p85) coupled to a 110 kDa catalytic subunit (p110) with both subunits possessing several isoforms
Molecular weight: 110000 Da
pH optimum: 7.4 (assay at)
Temperature optimum: 32 °C (assay at)
Cloning: recombinant coexpression of N-terminally His-tagged full-length wild-type and mutant class 1a isoform catalytic subunits with the p85 regulatory subunit, impacct of the His-tag on the catalytic activity, overview; recombinant coexpression of N-terminally His-tagged full-length wild-type and mutant class 1b isoform catalytic subunits with the p85alpha regulatory subunit, impact of the His-tag on the catalytic activity, overview
Names used: phosphoinositol 3-kinase; PI 3-K

Gupta, V.K.; Rajala, A.; Rajala, R.V. Non-canonical regulation of phosphatidylinositol 3-kinase gamma isoform activity in retinal rod photoreceptor cells (2015), Cell Commun. Signal., 13, 7-7.
Organisms: Mus musculus
Protein: Pik3cg (Q9JHG7)
Natural substrates and products: ATP + 1-phosphatidyl-1D-myo-inositol 4,5-bisphosphate -> ADP + 1-phosphatidyl-1D-myo-inositol 3,4,5-trisphosphate
Cofactors: ATP
Metals and ions: Mg2+ (required)
Inhibitors (-): AS604850 (PI3Kgamma inhibitor 2); AS605240 (PI3Kgamma inhibitor 1)
Function: physiological function (non-canonical regulation of phosphatidylinositol 3-kinase gamma isoform activity in retinal rod photoreceptor cells. The interaction between the gamm isozyme and alpha subunit of cyclic nucleotide-gated channel, CNGA1, through its RA domain does not appear to play a role in regulation of CNG channel activity, but phosphatidylinositol 3-kinase gamma uses CNGA1 as an anchoring module to achieve close proximity to its substrate to generate D3-phosphoinositides. CNGA1-associated PI3Kgamma activity is independent of dark and light conditions, as well as insulin receptor impairment in rods. The RA domain of isozyme PI3Kgamma interacts strongly with CTR-CNGA1, compared with the RA domain of isozyme PI3Kalpha in retinal photoreceptor cells)
Source tissue: photoreceptor cell; retina
Names used: phosphatidylinositol 3-kinase gamma; PI3Kgamma

Fernandez-Acero, T.; Rodriguez-Escudero, I.; Molina, M.; Cid, V.J. The yeast cell wall integrity pathway signals from recycling endosomes upon elimination of phosphatidylinositol (4,5)-bisphosphate by mammalian phosphatidylinositol 3-kinase (2015), Cell. Signal., 27, 2272-2284.
Organisms: Homo sapiens
Protein: PIK3CA (P42336), PIK3R1 (P27986) (isozyme PI3Kalpha)
Natural substrates and products: ATP + 1-phosphatidyl-1D-myo-inositol 4,5-bisphosphate -> ADP + 1-phosphatidyl-1D-myo-inositol 3,4,5-trisphosphate
Cofactors: ATP
Metals and ions: Mg2+ (required)
Function: physiological function (phosphatidylinositol 4,5-bisphosphate is essential for recognition of the plasma membrane inner leaf by protein complexes. Elimination of phosphatidylinositol 4,5-bisphosphate by its conversion into 1-phosphatidyl-1D-myo-inositol 3,4,5-trisphosphate, a lipid naturally missing in this yeast. The loss of 1-phosphatidyl-1D-myo-inositol 4,5-bisphosphate leads to loss of actin function and endocytosis defects, causing a blockage in polarized secretion. Also, the cell wall integrity mitogen-activated protein kinase pathway is activated, triggering a typical transcriptional response. In the absence of 1-phosphatidyl-1D-myo-inositol 4,5-bisphosphate at the plasma membrane, the Pkc1 protein kinase upstream the cell wall integrity mitogen-activated protein kinase pathway module localizes to post-Golgi endosomes marked by SNARE Snc1 and Rab GTPases Ypt31 and Ypt32. Phosphatidylinositol 4,5-bisphosphate depletion activates the CWI pathway and generates a transcriptional profile reminiscent of that induced by cellwall aggressions. PI3K effects in yeast signaling and trafficking are reversible by a competitive inhibitor in a dose-dependent manner)
Localisation: plasma membrane
Variants: K802R (mutation in subunit p110alpha, inactive mutant)
Cloning: functional recombinant expression of wild-type and K802R mutant enzymes in Saccharomyces cerevisiae, the transcriptional profile of PI3K-expressing cells is consistent with sustained CWI activation, Pkc1 localizes to endosomes in PI3K-expressing cells, PI3K expression relocates Pkc1 to endosomal compartments. PI3K effects in yeast signaling and trafficking are reversible by a competitive inhibitor in a dose-dependent manner
Names used: class I phosphoinositide 3-kinase; PI3Kalpha

Watson, L.J.; Alexander, K.M.; Mohan, M.L.; Bowman, A.L.; Mangmool, S.; Xiao, K.; Naga Prasad, S.V.; Rockman, H.A. Phosphorylation of Src by phosphoinositide 3-kinase regulates beta-adrenergic receptor-mediated EGFR transactivation (2016), Cell. Signal., 28, 1580-1592.
Organisms: Homo sapiens
Protein: PIK3CG (P48736) (isozyme PI3Kgamma)
Natural substrates and products: ATP + 1-phosphatidyl-1D-myo-inositol 4,5-bisphosphate -> ADP + 1-phosphatidyl-1D-myo-inositol 3,4,5-trisphosphate; the enzyme is also active as a serine-dependent protein kinase with Src as substrate and specifically phosphorylating residue Ser70 of Src
Substrates and products: the enzyme is also active as a serine-dependent protein kinase with Src as substrate and specifically phosphorylating residue Ser70 of Src. No activity with S70A Src mutant
Cofactors: ATP
Metals and ions: Mg2+ (required)
Inhibitors (-): Ly-294002; Wortmannin
Function: malfunction (isoproterenol-induced EGFR transactivation is abolished in PI3Kgamma null mutants or through enzyme inhibition by wortmannin or LY-294002); metabolism (the enzyme is involved in isoproterenol-induced EGFR transactivation); physiological function (the generation of phosphatidylinositol (3,4,5)-tris-phosphate (PIP3) by the lipid kinase function stabilizes beta2AREGFR complexes while the protein kinase activity of PI3K regulates Src activation by direct phosphorylation. The lipid kinase activity of PI3K is responsible for beta2AREGFR complex formation. Phosphorylation of Src by phosphoinositide 3-kinase regulates beta-adrenergic receptor-mediated EGFR transactivation. EGFR transactivation is a mechanism by which the EGF receptor is stimulated, internalized, and downstream signaling initiated following agonist stimulation by a GPCR, such as the beta-adrenergic receptor. The protein kinase activity of PI3K phosphorylates serine residue 70 on Src to enhance its activity and induce EGFR transactivation following beta-adrenergic receptor stimulation. This additional function for PI3K, whereby Src is a substrate for the protein kinase activity of enzyme PI3K, is of importance since Src plays a key role in pathological and physiological signaling)
pH optimum: 7.4 (assay at)
Temperature optimum: 30 °C (assay at)
Cloning: recombinant expression of His6-tagged wild-type full-length PI3Kgamma isozyme in Spodoptera frugiperda Sf9 cells using the baculovirus transfection method
Purification: recombinant His6-tagged wild-type full-length PI3Kgamma isozyme from Spodoptera frugiperda Sf9 cells by nickel affinity chromatography
Names used: phosphoinositide 3-kinase; PI3K; PI3Kgamma

Echeverria, I.; Liu, Y.; Gabelli, S.; Amzel, L. Oncogenic mutations weaken the interactions that stabilize the p110?-p85? heterodimer in phosphatidylinositol 3-kinase ?. (2015), FEBS J., 282, 3528-3542.
Organisms: Homo sapiens
Protein: PIK3CA (P42336) (gene PI3KCA ; gene PI3KCA)
Natural substrates and products: ATP + 1-phosphatidyl-1D-myo-inositol 4,5-bisphosphate -> ADP + 1-phosphatidyl-1D-myo-inositol 3,4,5-trisphosphate
Cofactors: ATP
Metals and ions: Mg2+ (required)
Activators (+): physiological activation of PI3Kalpha is triggered by binding of phosphorylated tyrosine kinase receptors RTK or their accessory proteins, such as the insulin receptor substrate 1, IRS-1, that bridge the interaction between RTK and PI3Kalpha
Inhibitors (-): in its resting state, PI3Kapha is autoinhibited by the interaction of a loop of the helical domain of p110alpha with a groove in the nSH2 domain of p85alpha. Despite this inhibition, the enzyme has a significant basal activity
Function: malfunction (the PI3Kalpha signaling pathway is activated in numerous cancers, where the PI3KCA gene, which encodes for the p110alpha PI3Kalpha subunit, is mutated. Oncogenic mutations that are far from the catalytic site and increase the enzymatic affinity, destabilize the p110alpha/p85alpha dimer. By affecting the dynamics of the protein, these mutations favor the conformations that reduce the autoinhibitory effect of the p85alpha nSH2 domain. Molecular dynamics simulations suggest that all the tumor-associated mutations effectively weaken the interactions between the p110alpha and the p85alpha subunits by disrupting key stabilizing interactions); physiological function (the PI3Kalpha signaling pathway plays an important role in cell growth, proliferation and survival. This pathway is activated in numerous cancers, where the PI3KCA gene, which encodes for the p110alpha PI3Kalpha subunit, is mutated. Physiological activation of PI3Kalpha is triggered by binding of phosphorylated tyrosine kinase receptors RTK or their accessory proteins, such as the insulin receptor substrate 1, IRS-1, that bridge the interaction between RTK and PI3Kalpha)
Variants: E542K/E545K (the mutation disrupts the interaction between residues E545 (helical domain) and K379 (nSH2 domain)); determination of p110alpha subunit oncogenic mutations disrupt the interactions at the p110alpha-p85alpha interface, overview. Even distant mutations (R38C/R88Q and N345K) effectively weaken the interaction between the nSH2 and helical domain, thus increasing the population of molecules that are not inhibited by the the nSH2 domain. The oncogenic mutations increase the conformational heterogeneity of the p85alpha subunit and lead to PI3Kalpha activation by releasing the p85? nSH2 inhibitory effect; N345K (the mutation significantly change the distance distribution for helical domain residues K379, I381 and K382); R38C/R88C (the mutation significantly change the distance distribution for helical domain residues K379, I381 and K382)
Names used: phosphatidylinositol 3-kinase alpha; PI3Kalpha

Thapa, N.; Choi, S.; Tan, X.; Wise, T.; Anderson, R.A. Phosphatidylinositol phosphate 5-kinase Igamma and phosphoinositide 3-kinase/Akt signaling couple to promote oncogenic growth (2015), J. Biol. Chem., 290, 18843-18854.
Organisms: Homo sapiens
Protein: PIK3CA (P42336), PIK3CB (P42338) (PIK3CA (P42336): gene PI3KCA ; gene PI3KCA; PIK3CB (P42338): gene PI3KCB; gene PI3KCB)
Natural substrates and products: ATP + 1-phosphatidyl-1D-myo-inositol 4,5-bisphosphate -> ADP + 1-phosphatidyl-1D-myo-inositol 3,4,5-trisphosphate
Substrates and products: ATP + 1-phosphatidyl-1D-myo-inositol 4,5-bisphosphate -> ADP + 1-phosphatidyl-1D-myo-inositol 3,4,5-trisphosphate
Cofactors: ATP
Metals and ions: Mg2+ required
Function: metabolism analysis of the mechanism by which phosphatidylinositol 4-phosphate 5-kinase Igammai2 and PI3K are integrated into a complex regulated by Src, resulting in the spatial generation of PIP2, which is the substrate PI3K required for PIP3 generation and subsequent Akt activation, the PIP2-generating enzyme controls Akt activation upstream of a PI3K enzyme; physiological function enzyme PI3K is rapidly recruited to activated growth factor receptors (SH2 domain of the adaptor subunit mediating the interaction to the phosphorylated YXXM motif of the receptor) or integrin-mediated adhesion complex (via interaction with focal adhesion kinase in the adhesion complex), promoting its activation and 1-phosphatidyl-1D-myo-inositol 3,4,5-trisphosphate synthesis. phosphatidylinositol 4-phosphate 5-kinase Igamma, EC 2.7.1.68, is the major PIPKI enzyme contributing to PI3K/Akt signaling in response to activation of growth factor and adhesion receptors in suspension condition, overview
Localisation: plasma membrane
Source tissue: CAL-51 cell; HEK-293 cell; HEK-293FT cell; MCF-7 cell; MDA-MB-231 cell; NIH-3T3 cell; SUM-1315MO2 cell; SUM-159PT cell; T-47D cell
Names used: class I PI3K